# IGFBP5
Organism: Homo sapiens

Complexes listed under this subunit:
IGFBP5 x2, PAPPA x2 [PDB; PDB:7ufg]